RHEA:13109: N-hydroxy-2-acetamidofluorene reductase

Enzyme classification: EC 1.7.1.12, N-hydroxy-2-acetamidofluorene reductase
Equation: 2-acetamidofluorene + NAD(+) + H2O = N-hydroxy-2-acetamidofluorene + NADH + H(+)
Left side:
- 2-acetamidofluorene: CHEBI:17356; formula C15H13NO, charge 0; SMILES CC(=O)Nc1ccc2c(c1)Cc1ccccc1-2
- NAD(+) [NAD(1−)]: CHEBI:57540; formula C21H26N7O14P2, charge -1; SMILES NC(=O)c1ccc[n+]([C@@H]2O[C@H](COP(=O)([O-])OP(=O)([O-])OC[C@H]3O[C@@H](n4cnc5c(N)ncnc54)[C@H](O)[C@@H]3O)[C@@H](O)[C@H]2O)c1
- H2O [water]: CHEBI:15377; formula H2O, charge 0; SMILES O
Right side:
- N-hydroxy-2-acetamidofluorene: CHEBI:17931; formula C15H13NO2, charge 0; SMILES CC(=O)N(O)c1ccc2c(c1)Cc1ccccc1-2
- NADH [NADH(2−)]: CHEBI:57945; formula C21H27N7O14P2, charge -2; SMILES NC(=O)C1=CN([C@@H]2O[C@H](COP(=O)([O-])OP(=O)([O-])OC[C@H]3O[C@@H](n4cnc5c(N)ncnc54)[C@H](O)[C@@H]3O)[C@@H](O)[C@H]2O)C=CC1
- H(+) [hydron]: CHEBI:15378; formula H, charge 1; SMILES [H+]
Reaction SMILES (left to right): CC(=O)NC1=CC=C2C(=C1)CC1=CC=CC=C12.NC(=O)C1=CC=C[N+]([C@@H]2O[C@H](COP(=O)([O-])OP(=O)([O-])OC[C@H]3O[C@@H](N4C=NC5=C4N=CN=C5N)[C@H](O)[C@@H]3O)[C@@H](O)[C@H]2O)=C1.[H]O[H]>>CC(=O)N(O)C1=C/C2=C(\C=C/1)C1=C(C=CC=C1)C2.NC(=O)C1=CN([C@@H]2O[C@H](COP(=O)([O-])OP(=O)([O-])OC[C@H]3O[C@@H](N4C=NC5=C4N=CN=C5N)[C@H](O)[C@@H]3O)[C@@H](O)[C@H]2O)C=CC1.[H+]
Status: approved, chemically balanced.
Gene Ontology function: GO:0047137 N-hydroxy-2-acetamidofluorene reductase [NAD(P)H] activity
Cross-references: MetaCyc 1.7.1.12-RXN; KEGG R04046

Literature: PMID:4074379, PMID:5780838
